Pathway figure: Condition-specific genes predicted from MEMPIS and the associated metabolic pathways
Paper: Integrated network modeling approach defines key metabolic responses of soil microbiomes to perturbations. Ryan S. McClure, et al. Sci Rep. 2020;10:10882. PMC7331712, F1

Caption: Condition-specific genes predicted from MEMPIS and the associated metabolic pathways. 21 condition-specific genes (except for EC 6.5.1.1) are broadly associated with 21 KEGG pathways with only a few overlaps (See Supp Table ). The starch and sucrose metabolism pathways include four dry-associated genes and one wet gene, and the butanoate metabolism pathway includes five glycine genes. Overall, carbohydrate metabolism responds to both moisture and carbon amendments while glycine genes are associated with amino acid metabolism more so than other condition-specific genes.
